Organism: Saccharomyces cerevisiae S288C
Location: Mitochondrion inner membrane; Multi-pass membrane protein (Potential)
General function: Involved in binding

Metabolites
S-Adenosyl-L-methionine

Gene Ontology
Component: cell part; membrane
Function: binding
Process: establishment of localization; transport; transmembrane transport

References
PMID 8402262, PMID 7941739, PMID 7985421, PMID 9169873, PMID 14562106

Protein: Putative mitochondrial carrier protein PET8 (PET8, YNL003C, UniProt P38921)